Smallbone2013 - Yeast metabolic model with modular rate law, merged with Pritchard 2002 (BioModels BIOMD0000000473): Riboflavin metabolism
Organism: Saccharomyces cerevisiae S288C
5 reactions.
The model assigns no subsystems; reactions are grouped by the KEGG pathway of their KEGG reaction, so a group may be only a fragment of its pathway.

1. 3,4-dihydroxy-2-butanone-4-phosphate synthase (r_0038)
   D-ribulose 5-phosphate <=> 2-hydroxy-3-oxobutyl phosphate + formate  (cell)

2. riboflavin synthase (r_0967)
   2-hydroxy-3-oxobutyl phosphate + 5-amino-6-(D-ribitylamino)uracil <=> 6,7-dimethyl-8-(1-D-ribityl)lumazine + phosphate  (cell)

3. riboflavin synthase (r_0968)
   2 6,7-dimethyl-8-(1-D-ribityl)lumazine <=> 5-amino-6-(D-ribitylamino)uracil + riboflavin  (cell)

4. GTP cyclohydrolase II (r_0525)
   GTP <=> 2,5-diamino-4-hydroxy-6-(5-phosphoribosylamino)pyrimidine + diphosphate + formate  (cell)

5. 2,5-diamino-6-ribosylamino-4(3H)-pyrimidinone 5'-phosphate reductase (NADPH) (r_0015)
   2,5-diamino-4-hydroxy-6-(5-phosphoribosylamino)pyrimidine + NADPH <=> 2,5-diamino-6-(5-phosphono)ribitylamino-4(3H)-pyrimidinone + NADP(+)  (cell)